Reaction catalysed:
- deamido-NAD(+) + hydrogencarbonate = pyridinium-3,5-dicarboxylate mononucleotide + AMP + 2 H(+)
Rhea reactions: deamido-NAD(+) + hydrogencarbonate = pyridinium-3,5-dicarboxylate mononucleotide + AMP + 2 H(+) (RHEA:54756)
Cofactors recorded on its proteins: Mg(2+) (1)

Swiss-Prot proteins (1 in 1 organisms):
- Lactiplantibacillus plantarum (strain ATCC BAA-793 / NCIMB 8826 / WCFS1) (Lactobacillus plantarum): larB (F9UST0)

This is EC 2.5.1.143, pyridinium-3,5-biscarboxylic acid mononucleotide synthase.
Other names: NaAD carboxylase/hydrolase; nicotinic acid adenine dinucleotide carboxylase/hydrolase; P2CMN synthase
Class: Transferases (EC 2.-.-.-) > Transferring alkyl or aryl groups, other than methyl groups (EC 2.5.-.-) > Transferring alkyl or aryl groups, other than methyl groups (EC 2.5.1.-)
Comments:
- This enzyme, found in the bacterium Lactobacillus plantarum, is involved in the biosynthesis of a nickel-pincer cofactor.
- It carboxylates the pyridinium ring of deamido-NAD(+) and cleaves the phosphoanhydride bond to release AMP and generate pyridinium-3,5-biscarboxylic acid mononucleotide (P2CMN).
